Xenobiotic binding to peroxisome proliferator-activated receptors (PPARs) causes dysregulation of lipid metabolism leading to liver steatosis
Adverse outcome pathway 529, AOP-Wiki. Short name: Stressor binding to PPARs leads to liver steatosis

Abstract:
This AOP describes the chain of events where the molecular initiating event (MIE) of a xenobiotic stressor (e.g., perfluorooctanesulfonic acid (PFOS)) binding to the ligand-binding domain of the peroxisome proliferator-activated receptor (PPAR) causes a cascade of key events (KEs) including altered transcriptional expression of genes involved in lipid metabolism leading to impacted lipid transport, metabolism, and storage, ultimately leading to lipid accumulation in the liver and the adverse outcome (AO) of liver steatosis. We explore this pathway by examining the effects of a prototypical stressor, PFOS. Specifically, ligand binding analyses and molecular modeling studies have indicated the potential for PFOS to bind to the lipid-binding domain of various PPAR isoforms (the MIE) resulting in disruption of PPAR nuclear signaling (KE1). Disruption of PPAR nuclear signaling leads to KE2 in which the activity of PPAR as a transcriptional regulator is altered affecting transcriptional expression of a suite of genes within the PPAR signaling network. Transcriptional studies have shown that exposure to PFOS results in broad dysregulation of gene expression for a suite of genes involved in lipid metabolism which ultimately result in decreased β-oxidation (KE3) and disrupted lipid storage (KE4). Altered expression of β-oxidation related genes (acox1, acadm, cpt1a, cyp4a1) have been observed in conjunction with inhibition of β-oxidation in PFOS exposures. Also, transcriptional expression of genes involved in both lipogenesis and lipid transport including, apoa, apoe, acacb, CD36, fabp isoforms, Plin isoforms and lpl, have been observed to be affected by PFOS exposure in conjunction with disrupted of lipid storage (KE4). Alterations in fatty acids, triglycerides (TG), and total cholesterol (TC) accumulation and profiles have been observed in the livers of PFOS-exposed vertebrates including fish, reptiles, birds, and mammals and serve as evidence of KE5 (accumulation of fatty acids) and KE6 (accumulation of TG/TC) in liver tissue. KE5 and KE6 thus contribute to hepatocellular vacuolation as seen in multiple histopathological assessments performed on livers of vertebrate species exposed to PFOS, including work funded under SERDP project ER20-1542 (Mylroie et al, manuscript in development). Finally, KE5 and KE6 ultimately drive the adverse outcome (AO) of liver steatosis. Additional, more systemic AOs may also be affected by this MIE and the cascade of KEs that can ultimately alter global energy metabolism, such as AOs of impacted growth and reproduction.

Events in order:
1. Molecular initiating event: Stressor binding PPAR isoforms [molecular level]
2. Key event: Disrupted PPAR isoform nuclear signaling [molecular level]
3. Key event: Dysregulation of transcriptional expression within PPAR signaling network [molecular level]
4. Key event: Decrease, Fatty acid beta-oxidation [cellular level]
5. Key event: Disrupted Lipid Storage [cellular level]
6. Key event: Accumulation, Fatty acid [organ level]
7. Key event: Accumulation, Triglyceride [cellular level]
8. Adverse outcome: Increase, Liver steatosis [organ level]

Causal links:
- Stressor binding PPAR isoforms leads to Disrupted PPAR isoform nuclear signaling (adjacent, evidence high, quantitative understanding moderate)
- Disrupted PPAR isoform nuclear signaling leads to Dysregulation of transcriptional expression within PPAR signaling network (adjacent, evidence high, quantitative understanding moderate)
- Dysregulation of transcriptional expression within PPAR signaling network leads to Disrupted Lipid Storage (adjacent, evidence high, quantitative understanding moderate)
- Dysregulation of transcriptional expression within PPAR signaling network leads to Decrease, Fatty acid beta-oxidation (adjacent, evidence high, quantitative understanding moderate)
- Decrease, Fatty acid beta-oxidation leads to Disrupted Lipid Storage (adjacent, evidence moderate, quantitative understanding moderate)
- Disrupted Lipid Storage leads to Accumulation, Fatty acid (adjacent, evidence moderate, quantitative understanding moderate)
- Accumulation, Fatty acid leads to Accumulation, Triglyceride (adjacent, evidence moderate, quantitative understanding moderate)
- Accumulation, Triglyceride leads to Increase, Liver steatosis (adjacent, evidence high, quantitative understanding moderate)
- Disrupted Lipid Storage leads to Accumulation, Triglyceride (non-adjacent, evidence moderate, quantitative understanding moderate)

Prototypical stressors: Perfluorooctanesulfonic acid (CAS 1763-23-1); PPARalpha antagonists; PPAR agonist; Per- and Polyfluorinated Substances (PFAS)

Taxa (evidence): Vertebrates (high), mouse (high), rat (high), zebrafish (high)
Life stages: Embryo (moderate), Juvenile (moderate), Adult, reproductively mature (high)
Sex: Male (high), Female (moderate)

Background:
Poly- and perfluoroalkyl substances (PFAS) are a large group of fluorinated compounds that have a wide variety of commercial and industrial applications ranging from use in firefighting foams to non-stick coatings to fishing lines (DeWitt, et al. 2019; Annunziato et al. 2020; Glüge et al. 2020). PFAS exposure can have negative effects on development, growth, reproduction, hepatic function, immune function, neurological function, and lipid metabolism in humans and other vertebrates (Sunderland et al. 2019; Lee et al. 2020; Agency for Toxic Substances and Disease Registry (ATSDR), 2021; Ankley et al. 2021; Bell et al. 2021; Fragki et al. 2021; Ho et al. 2021; Boyd et al. 2022). Research in terrestrial and aquatic vertebrates has shown the liver to be a target organ of PFAS accumulation and resulting hepatoxicity (Lee et al. 2020; Costello et al. 2022; Ducatman and Fenton 2022; Huang et al. 2022a; Wang et al. 2022b). Here we propose an adverse outcome pathway (AOP) linking the binding of a specific PFAS, perfluorooctanesulfonic acid (PFOS), to peroxisome proliferator-activated receptors (PPARs) as the molecular initiating event (MIE) causing perturbation of PPAR-linked lipid metabolism which ultimately results in the adverse outcome (AO) of liver steatosis in PFOS-exposed vertebrates.
PPARs are a family of nuclear receptors in vertebrates that bind lipids as signaling molecules resulting in a cascade of transcriptional regulatory events that maintain energy homeostasis (Grygiel-Gorniak 2014). Specifically, PPARα is integral in regulating fatty acid catabolism and energy production through beta-oxidation; PPARγ regulates fatty acid synthesis and storage; and PPARβ/δ plays a key role in glucose homeostasis and beta-oxidation (Varga et al. 2011; Grygiel-Gorniak 2014; Lamas-Bervejillo and Ferreira 2019; Gust et al. 2019). Despite their more discrete roles, the crosstalk between all PPAR isoforms is essential to maintaining energy homeostasis; and therefore, any over-activation or repression of the PPAR signaling network can have deleterious outcomes for the organism.

Regulatory relevance (Increase, Liver steatosis):
Steatosis is a regulatory endpoint and has been used as an endpoint in many US EPA assessments, including IRIS assessments.

Overall assessment:
The weight of evidence from the literature indicates the potential for the molecular initiating even (MIE) of PFOS binding to the lipid-binding site of PPAR isoforms resulting in the key event of dysregulation of PPAR nuclear signaling (KE1). This KE results in the downstream KE of impacted regulation of diverse transcriptional expression pathways (KE2) that subsequently control KEs of altered lipid metabolism and transport. The effects of these KEs thus affect systemic lipid profiles resulting in the KEs of lipid accumulation in livers and hepatocellular vacuolation. Finally, these key events drive the adverse outcome (AO) of liver steatosis. Additional, more systemic AOs may also be affected by this MIE and cascade of KEs that can ultimately alter global energy metabolism, such as AOs of impacted growth and reproduction.

Domain of applicability:
The AOP is likely to be relevant for the majority of vertebrate species as an overall phylogenetic group across various lifestages and for both sexes.
Life Stage Applicability
There is evidence of disruption of PPAR isoforms in all life stages and evidence of perturbed lipid accumulation has also been seen at all lifestages across multiple vertebrate species. However, the liver (or proto-liver) is only formed and characterized in a subset of the organisms used for generating experimental data (e.g. zebrafish), and therefore evidence of the AO is limited across all potential vertebrates at the embyo stage. MIE, KE, and AO has been characterized in adults across mutliple vertebrate species types.
Life Stage | Evidence
Embryo | Moderate
Juvenile | Moderate
Adult | High
Taxanomic Applicability
The conservation of PPAR molecular structure and function among vertebrates (Gust et al 2020) indicates the MIE is likely to be conserved among this broad phylogenetic group. Further, evidence for the various KEs and the AO were assembled from investigations in various vertebrate species including mammals, birds, reptiles, amphibians, and fish where responses were largely congruent among the species tested. These observations indicate that the overall AOP is likely be relevant across the majority of vertebrate species. Further, these observations indicate the potential to use non-animal models, such as zebrafish embryo tests, in the context of this AOP to provide screening-level assessments that have relevance for human health, especially when rapid toxicity screening of diverse PFAS structures remains a critical need.
Sex Applicability
AOP is expected to be applicable across both sexes. However, it is important to note that in many of the fish studies in adults where sex differences were examined, lipid accumulation in liver was more severe in males than in females.
Sex | Evidence
Male | High
Female | Moderate

Essentiality of the key events:
Essentiality of Key Events
MIE: Stressor binding PPAR isoforms: Numerous studies have shown the ability of synthetic ligands to bind the ligand binding domains of the PPAR isoforms (α, β/δ, γ). Specifically, the prototypical stressor, PFOS, has been shown to bind the three PPAR isoforms with varying degrees of affinity through in vitro ligand binding assays (Vanden Heuvel et al. 2006; Takacs and Abbot 2007; Wolf et al. 2008; Behr et al. 2020; Evans et al. 2022; Sun et al. 2023) as well as through computational binding/docking analyses (Li et al. 2018; Yi et al. 2019; Almedia et al. 2021; Garoche et al. 2021; Khazee et al. 2021; Huang et al. 2022b; Wang et al. 2022a, Wang et al. 2022b; Kowalska et al. 2023).
Key Event 1: Disruption of PPAR Isoform Nuclear Signaling: Studies have demonstrated that exposure to the prototypical stressor, PFOS, can have a direct effect on the transcriptional expression of the PPAR isoforms in vertebrates (Lee et al. 2020; Beale et al. 2022) with these studies showing expression changes occurring primarily in the PPARα and PPARγ isoforms. Furthermore, activation of one PPAR isoform can have effects on the expression of other PPAR isoforms. For example, agonism of PPARβ/δ can cause reduced expression of PPARα and PPARγ isoforms (Shi et al. 2002; Kim et al. 2020), and certain coregulators can have effects (sometimes opposite) on different PPAR isoforms (Tahri-Joutey et al. 2021). Finally, omics studies have shown that agonist and antagonist of PPAR isoforms alter PPAR signaling transcripts (Louisse et al. 2020; Heintz et al. 2024). Overall, this evidence displays that disruption of PPAR isoforms stressor chemicals can effect other PPAR isoforms and impact PPAR nuclear signaling.
Key Event 2: Dysregulation of Transcriptional Expression within PPAR Signaling Network: There is abundant evidence of showing how stressors can affect transcriptional expression in the PPAR signaling network and key genes involved in lipid homeostasis. Specifically, pathway and gene ontology (GO) enrichment analyses have identified lipid metabolism, lipid transport, fatty acid degradation, PPAR signaling pathway, and lipid homeostasis as being transcriptionally altered in response to PFOS exposure (Chen et al. 2014; Jacobsen et al. 2018; Rodríguez-Jorquera et al. 2018; Martinez et al. 2019; Christou et al. 2020; Dong et al. 2021; Lee et al. 2021; Mylroie et al. 2021; Beale et al. 2022; Davidsen et al. 2022; Haimbuagh et al. 2022; Wang et al. 2022a; Mylroie et al. IN PREP).
Key Event 3: Decreased β-oxidation: Decreased β-oxidation has been linked to liver steatosis and the PPAR isoforms play a key role in regulating β-oxidation (Cherkaoui-Malki et al. 2012). PPARα knockouts have shown decreased β-oxidation and subsequent lipid accumulation in the liver (Hashimoto et al. 2000; Reddy 2001; Badmann et al. 2007) whereas activation of PPARα has been shown to increase β-oxidation (Tahri-Joutey et al. 2021). PPARβ/δ has also been shown to have a critical role in the regulation β-oxidation (Roberts et al. 2011).
Key Event 4: Disrupted Lipid Storage: Disruption of the PPAR isoforms can have effects on lipid storage and transport (Dixon et al. 2021). PPARγ over expression results in promotes storage of lipids in the liver and thus exacerbates hepatic steatosis (Yu et al. 2003; Patsouris et al. 2006). Conversely, deletion of PPARα resulted in an increased liver lipid (Ptsouris et al. 2006). Wang et al. (2003) demonstrated that PPARβ/δ deficient mice had increased obesity which, while potentially not a function of improper lipid storage, underpins the importance of all PPAR isoforms in proper lipid homeostasis. Evidence of disruption of lipogenesis at the transcriptional level has also been observed across multiple studies using PFAS as the stressor (Tse et al. 2016; Cui et al. 2017; Huck et al. 2018; Liu et al. 2019; Martinez 2019; Yi et al. 2019; Louisse et al. 2020; Wang et al. 2022a).
Key Event 5: Accumulation of Fatty Acids in Liver Tissues: A Pparα-null strain in mice exhibited signs of increased fatty acid accumulation during fasting and over time under normal dietary conditions as Pparα-null strain mice cannot properly catabolize fatty acids (Montager et al. 2016). Under exposure to a stressor, Sant et al. (2021) observed increased accumulation of fatty acids and changes in fatty acid ratios when PFOS exposed zebrafish embryos were compared to control fish and Yang et al. (2022) observed differing lipid profiles between PFOS and PFOA exposed zebrafish embryos.
Key Event 6: Accumulation of Triglycerides (TG) and Total Cholesterol (TC) in the Liver Tissue: Disruption of the PPAR isoforms can be linked to accumulation of TG and TC in the liver tissue. In a review by Wang et al. (2020), it is explained how increased PPARγ expression can alter triacylglycerol levels. As examples of exposure to a stressor, studies using human cell cultures demonstrated increases in TG levels after exposure to PFOS (Liu et al. 2019; Louisse et al. 2020), and a metadata analysis performed on the blood lipid profiles of adult and juvenile humans showed that PFOS exposure was significantly correlated with an increase in TC levels in the blood and showed a trend of decreased TG levels in the blood (Ho et al. 2021).
Adverse Outcome: Liver Steatosis: The PPAR isoforms are essential for regulation of energy metabolism and specifically lipid metabolism (Wang et al. 2010). There is significant evidence in the literature demonstrating that repression, overexpression, or complete knock-out (KO) of the various PPAR isoforms can lead to disruptions in lipid metabolism and the adverse outcome of liver steatosis. An extensive review by Wang et al. (2020) presented evidence of how differential repression or activation of the various PPAR isoforms can affect metabolic regulation in mice livers and could lead to lipid accumulation and steatosis in the liver. A Pparα-null strain in mice exhibited signs of increased fatty acid accumulation and steatosis during fasting and over time under normal dietary conditions (Montager et al. 2016). Conversely, overexpression of PPARγ in mice increased the rate of hepatosteatosis (Yu et al. 2003; Wang et al. 2020). In fish, Li et al. (2020) demonstrated that a pparα knockout zebrafish, resulted in altered fatty acid oxidation enzymes and an increase in lipid accumulation in zebrafish livers. Conversely as to what was observed in mice, PPARγ KO male zebrafish showed indicators of hepatic steatosis under standard diet conditions (Zhao et al. 2022). Overall, there is evidence in multiple species of vertebrates that repression, overexpression, or complete knock-out of the PPAR isoforms can disrupt lipid metabolism and lead to the AO of liver steatosis even in the absence of a stressor such as PFOS.

Weight of evidence:
Evidence of PFOS/PPAR Interaction as the Molecular Initiating Event (MIE)
Perflouroalkyl substances like PFOS have structural similarities to fatty acids which are natural ligands of PPARs. Binding analyses and molecular docking models have shown that PFOS and other PFAS can bind to the ligand binding site of PPARs in both the agonist and antagonistic confirmations of the PPARs (Li et al. 2018; Yi et al. 2019; Almedia et al. 2021; Garoche et al. 2021; Khazee et al. 2021; Huang et al. 2022b; Wang et al. 2022a, Wang et al. 2022b; Kowalska et al. 2023) representing the molecular initiating event (MIE) of the present AOP. Activity assays in in vitro cell assay studies involving expressed PPAR receptors from mammals have also shown activation of PPARs by PFOS (Vanden Heuvel et al. 2006; Takacs and Abbot 2007; Wolf et al. 2008; Behr et al. 2020; Evans et al. 2022; Sun et al. 2023). An omics-based metadata study examining the response to PFAS exposure across multiple terrestrial and aquatic organisms (Beale et al. 2022) identified PPAR receptors as one of the key molecular targets of PFAS after exposure. Investigation of PPARα molecular structure and function indicated a high degree of conservation among vertebrate species including mammals, birds, reptiles, amphibians, and fish, whereas there was little conservation across invertebrates (Gust et al. 2020), which indicates that the MIE is likely to be conserved for majority of vertebrate species as an overall phylogenetic group.
Evidence of Disruption of PPAR Nuclear Signaling (KE1)
Evidence of disruption of PPAR nuclear signaling (KE1) following biding of PFOS to PPAR isoforms can be evidenced by numerous studies demonstrating that exposure to PFOS can have a direct effect on the transcriptional expression of the PPAR isoforms in vertebrates (Lee et al. 2020; Beale et al. 2022) with these studies showing expression changes occurring primarily in the PPARα and PPARγ isoforms. Investigations in human cells (Liu et al. 2019), mice [Mus musculus] (Das et al. 2018; Huck et al. 2018), Atlantic salmon [Salmo salar] (Arukwe and Mortensen 2011), and zebrafish [Danio rerio] (Olivares-Rubio and Vega Lopez 2016; Christou et al. 2020; Mylroie et al. 2021; Sant et al. 2021; Wang et al. 2022a) have shown both up- and down-regulation of PPAR transcriptional expression. In some cases, the expression of different PPAR isoforms can be regulated in opposite directions in the same exposure as was observed in Rodríguez-Jorquera et al. (2018) after fathead minnows [Pimephales promelas] were exposed to PFOS. Finally, studies in zebrafish have indicated that modulation of PPAR isoform signaling by PPAR agonist and antagonist results in apical toxicity outcomes similar to those seen as a result of PFOS and other PFAS exposures (Venezia et al. 2021). Given the sum of these observations, it is reasonable to hypothesize that PFASs, such as PFOS, can directly interact with PPARs through receptor binding and thus affect the downstream transcriptional signaling cascade and resultant enzymatic expression events that control lipid homeostasis with implications for all vertebrate species, with the best described outcomes associated with mammals.
Evidence of Disruption in PPAR Pathway Causing Early Key Events (KE2, KE3, & KE4)
Evidence of the overall dysregulation of transcriptional expression within the PPAR signaling network (KE2) can been observed in global and pathway-centered gene expression analyses in vertebrate embryos, larvae, and adult tissues which have shown that exposure to PFOS and other PFAS disrupts gene expression in multiple PPAR pathway-associated genes. Specifically, pathway and gene ontology (GO) enrichment analyses have identified lipid metabolism, lipid transport, fatty acid degradation, PPAR signaling pathway, and lipid homeostasis as being transcriptionally altered in response to PFOS exposure (Chen et al. 2014; Jacobsen et al. 2018; Rodríguez-Jorquera et al. 2018; Martinez et al. 2019; Christou et al. 2020; Dong et al. 2021; Lee et al. 2021; Mylroie et al. 2021; Beale et al. 2022; Davidsen et al. 2022; Haimbuagh et al. 2022; Wang et al. 2022a; Mylroie et al. IN PREP).
In addition to observations of dysregulation in transcriptional expression of the PPAR receptors, there is ample evidence that PFOS exposure results in transcriptional expression changes in downstream genes involved in the specific process of fatty acid metabolism (KE3), lipid storage (KE4), and lipid transport. For example, in mammal models, up-regulation of β -oxidation related genes Thiolase B and cyp4a1 have been observed in rats [Rattus norvegicus] (Davidsen et al. 2022) and with cyp4a14 and acadm observed as upregulated in mice (Rossen et al. 2010). At a cellular level, Wan et al. (2012) and Geng et al. (2019) demonstrated decreases in overall mitochondrial β -oxidation rates in liver tissue from PFOS exposed mice and chicken [Gallus gallus] embryos. In zebrafish, Cheng et al. (2016) observed increased transcriptional expression for genes related to β-oxidation (acox1, acadm, cpt1a) which is suggestive of a compensatory response to β-oxidation inhibition caused by PFOS exposure. Similarly, Wang et al. (2022a) also observed trends of increased transcriptional expression of genes in the β -oxidation pathway in zebrafish after PFOS exposure, and Yi et al. (2019) observed increased transcriptional expression of genes within the β -oxidation pathway including acox1 and acadm in response to PFOS. However, other investigations using zebrafish have observed genes in the β -oxidation pathway having decreased expression or mixed profiles of both increased and decreased expression (Tu et al. 2019; Mylroie et al. 2021).
Disruption of lipid storage (KE4) can occur when the genes involved in lipogenesis and/or lipid transport experience dysregulation and can be exacerbated by simultaneous effects on lipid metabolism such as altered β-oxidation (KE3). Evidence of disruption of lipogenesis at the transcriptional level has also been observed across multiple studies (Tse et al. 2016; Cui et al. 2017; Huck et al. 2018; Liu et al. 2019; Martinez 2019; Yi et al. 2019; Louisse et al. 2020; Wang et al. 2022a). Changes in lipogenesis could result in an accumulation of lipids in liver cells if lipogenesis is increased or transport is perturbed. Huck et al. (2018) saw a decrease expression in apoa1 and apoa2 in mice which has been associated with increased risk of liver steatosis (Karavia et al. 2012). Liu et al. (2019) and Louisse et al. (2020) saw an increase in expression in perilipin (Plin) family genes in human liver and stem cells exposed to PFOS, but Rodríguez-Jorquera et al. (2018) saw a decrease in Plin expression in livers from exposed fathead minnows. Plin family genes are involved in the formation and degradation of lipid droplets and thus dysregulation of these genes may impact proper lipid storage in the liver (Carr and Ahima 2016). Tse et al. (2016) saw an increase in apoe expression in zebrafish, which can signal a shift towards accumulation of lipids in hepatocytes. Furthermore, Wang et al. (2022a) saw a trend of decreased transcriptional expression of genes involved in lipid synthesis in zebrafish in response to PFOS; whereas Yi et al. (2109) saw PFOS exposure result in an increase in acacb transcriptional expression, a gene involved in fatty acid synthesis.
Disruption in lipid transport in and out of liver cells can result in excess lipid accumulation in cells which can ultimately lead to liver steatosis. Specifically, previous work has shown that along with disruptions to β-oxidation and lipogenesis, PFOS exposure can result in transcriptional changes to lipid transport genes in terrestrial vertebrates and fish (Cheng et al. 2016; Tse et al. 2016; Cui et al. 2017; Rodríguez-Jorquera et al. 2018; Sant et al. 2018; Martinez 2019; Christou et al. 2020; Mylroie et al. 2021; Davidsen et al. 2022; Wang et al. 2022a). Studies in mice (Huck et al. 2018; Liu et al. 2019), rats (Davidsen et al. 2022), and human cells (Wan et al. 2012), showed increases in CD36 expression in response to PFOS exposure. CD36 is responsible for transport of lipids in liver cells and an increase in CD36 expression due to PFOS exposure has been linked in increased TG levels in the liver (Jai et al. 2023). Dysregulation in fabp isoforms, which are responsible for the transport of fatty acids for fates such as β-oxidation and lipogenesis, was observed in mammals and fish exposed to PFOS (Rossen et al. 2010; Jacobsen et al. 2018; Sant et al. 2018; Mylroie et al. 2021; Wang et al. 2022a). Furthermore, lpl, which is involved in the proper transport of triglycerides was shown to be upregulated in studies in human cells (Wan et al. 2012) and mice (Liu et al. 2019); conversely Cheng et al. (2016) and Tse et al. (2016) showed lpl to be downregulated in response to PFOS exposure in zebrafish. Finally, Rodríguez-Jorquera et al. (2018) saw an overall decrease in lipid transport related genes in livers from PFOS exposed fathead minnow.
Overall, the results from these transcriptional studies show that PFOS exposure caused various disruptions of gene-transcript expression within the PPAR nuclear signaling network which are involved in fundamental processes that control lipid homeostasis and lipid profiles in liver tissue. Further, evidence for these KEs span multiple vertebrate species suggesting conservation of responses throughout vertebrates as a phylogenetic group.
Evidence of Changes in Lipid Profiles Indicative of Downstream Key Events (KE5 & KE6)
The observed dysregulation in β-oxidation and lipid storage should ultimately result in observable alterations in fatty acid, triglyceride, and total cholesterol profiles and accumulation as evidence of KE5 and KE6. Studies examining, whole body, serum, and liver lipid profiles have shown that PFOS exposure results in disrupted lipid profiles and accumulation in vertebrates, including humans. For example, Geng et al. (2019) saw increases in multiple types of lipid classes, including TGs, in developing chicken embryo livers after exposure to PFOS. Wan et al. (2012) and Huck et al. (2018) observed that mice had increased levels of TG in hepatic tissues after exposure to PFOS. Two studies using human cell cultures demonstrated increases in TG levels after exposure to PFOS (Liu et al. 2019; Louisse et al. 2020), and a metadata analysis performed on the blood lipid profiles of adult and juvenile humans showed that PFOS exposure was significantly correlated with an increase in TC levels in the blood and showed a trend of decreased TG levels in the blood (Ho et al. 2021).
Similar patterns of lipid alterations have been observed in fish. Sant et al. (2021) observed increased accumulation of fatty acids and changes in fatty acid ratios when PFOS exposed zebrafish embryos were compared to control fish and Yang et al. (2022) observed differing lipid profiles between PFOS and PFOA exposed zebrafish embryos. Cheng et al. (2016) observed a decrease in serum triglyceride (TG) and total cholesterol (TC) levels in the serum of male fish and an accumulation of TG in male and female livers (with males have significant increased TC levels as well). Cui et al. (2017) also observed a decrease in serum TG and TC levels in male fish and observed an increase in TC levels in female fish exposed to the highest PFOS concentration. Wang et al. (2022a) observed a significant increase in TC levels in adult zebrafish livers. The decrease in serum TC and TG levels combined with the increase in those same parameters in the liver tissue suggest a dysregulation of lipid homeostasis and preferential deposition of TC and TG in liver tissues.
These measured observations in fatty acid, TG, and TC profiles and accumulation provide further evidence of PPAR pathway dysregulation and are the downstream Key Events of the disruption of lipid metabolism and storage, a response conserved across the vertebrate species that were investigated.
Evidence of Lipid Accumulation in the Liver and the Adverse Outcome (AO) of Liver Steatosis
The contribution of KE5 and KE6 to lipid accumulation and lipid-induced hepatocellular vacuolation has been observed in various vertebrate species exposed to PFOS and other PFASs (Lee et al. 2020; Beale et al. 2022). In mice and rats, multiple studies have observed that PFOS exposure resulted in lipid-style hepatocellular vacuolation, lipid accumulation, or liver steatosis (Cui et al. 2009; Rosen et al. 2010, Zhang et al. 2016; Huck et al. 2018; Salter et al. 2021; Davidsen et al. 2022). Meanwhile in amphibians, results from Lin et al. (2022) showed that black-spotted frogs [Rana nigromaculata] exposed to PFOS had increased levels of hepatocellular vacuolation when compared to control frogs. Numerous studies have shown that increased lipid accumulation and/or hepatocellular vacuolation occurs in the developing liver of zebrafish beginning at the embryo/larval stage (Tse et al. 2016; Yi et al. 2019; Sant et al. 2021). At the adult stage, Mylroie et al. (IN PREP) found significant incidences of hepatocellular vacuolation in male zebrafish after exposure to 100 µg/L PFOS with other studies reporting similar outcomes at differing concentrations of PFOS exposure (Du et al. 2009; Keiter et al. 2012; Cheng et al. 2016; Cui et al. 2017; Huang et al. 2022a; Wang et al. 2022a). It is important to note that in many of the studies in adults where sex differences were examined, lipid accumulation in liver was more severe in males than in females. Excess accumulation of lipids in the liver, as seen by the evidence here, is a key factor in the ultimate adverse outcome (AO) of liver steatosis.

Known modulating factors:
Modulating Factor (MF) | Influence or Outcome | KER(s) involved
| |

Potential applications:
This AOP is likely to be applicable to chemicals, such as PFAS, that have been shown to interact with and disrupt the signaling of more than one PPAR isoform. The risk for this AOP is likely dependent on the concentrations of the chemical stressor and the duration of the exposure. It is possible that co-factors such as diet, genetic predisposition, and lack of physical activity could exacererbate or hasten the onset of the adverse outcome.

References:
Agency for Toxic Substances and Disease Registry (ATSDR), 2021. Toxicological profile for Perfluoroalkyls. Atlanta, GA: U.S. Department of Health and Human Services, Public Health Service
Almeida, N.M., Eken, Y. and Wilson, A.K., 2021. Binding of per-and polyfluoro-alkyl substances to peroxisome proliferator-activated receptor gamma. ACS omega, 6(23), pp.15103-15114.
Ankley, G.T., Cureton, P., Hoke, R.A., Houde, M., Kumar, A., Kurias, J., Lanno, R., McCarthy, C., Newsted, J., Salice, C.J. and Sample, B.E., 2021. Assessing the ecological risks of per‐and polyfluoroalkyl substances: Current state‐of‐the science and a proposed path forward. Environmental toxicology and chemistry, 40(3), pp.564-605.
Annunziato, K.M., Doherty, J., Lee, J., Clark, J.M., Liang, W., Clark, C.W., Nguyen, M., Roy, M.A. and Timme-Laragy, A.R., 2020. Chemical characterization of a legacy aqueous film-forming foam sample and developmental toxicity in zebrafish (Danio rerio). Environmental Health Perspectives, 128(9), p.097006.
Arukwe, A. and Mortensen, A.S., 2011. Lipid peroxidation and oxidative stress responses of salmon fed a diet containing perfluorooctane sulfonic-or perfluorooctane carboxylic acids. Comparative Biochemistry and Physiology Part C: Toxicology & Pharmacology, 154(4), pp.288-295.
Badman, M.K., Pissios, P., Kennedy, A.R., Koukos, G., Flier, J.S. and Maratos-Flier, E., 2007. Hepatic fibroblast growth factor 21 is regulated by PPARα and is a key mediator of hepatic lipid metabolism in ketotic states. Cell metabolism, 5(6), pp.426-437.
Beale, D.J., Sinclair, G., Shah, R., Paten, A., Kumar, A., Long, S.M., Vardy, S. and Jones, O.A., 2022. A review of omics-based PFAS exposure studies reveals common biochemical response pathways. Science of The Total Environment, p.157255.
Behr, A.C., Plinsch, C., Braeuning, A. and Buhrke, T., 2020. Activation of human nuclear receptors by perfluoroalkylated substances (PFAS). Toxicology in Vitro, 62, p.104700.
Bell, E.M., De Guise, S., McCutcheon, J.R., Lei, Y., Levin, M., Li, B., Rusling, J.F., Lawrence, D.A., Cavallari, J.M., O'Connell, C. and Javidi, B., 2021. Exposure, health effects, sensing, and remediation of the emerging PFAS contaminants–Scientific challenges and potential research directions. Science of the Total Environment, 780, p.146399.
Boyd, R.I., Ahmad, S., Singh, R., Fazal, Z., Prins, G.S., Madak Erdogan, Z., Irudayaraj, J. and Spinella, M.J., 2022. Toward a Mechanistic Understanding of Poly-and Perfluoroalkylated Substances and Cancer. Cancers, 14(12), p.2919.
Carr, R.M. and Ahima, R.S., 2016. Pathophysiology of lipid droplet proteins in liver diseases. Experimental cell research, 340(2), pp.187-192.
Chen, J., Tanguay, R.L., Tal, T.L., Gai, Z., Ma, X., Bai, C., Tilton, S.C., Jin, D., Yang, D., Huang, C. and Dong, Q., 2014. Early life perfluorooctanesulphonic acid (PFOS) exposure impairs zebrafish organogenesis. Aquatic toxicology, 150, pp.124-132.
Cheng, J., Lv, S., Nie, S., Liu, J., Tong, S., Kang, N., Xiao, Y., Dong, Q., Huang, C. and Yang, D., 2016. Chronic perfluorooctane sulfonate (PFOS) exposure induces hepatic steatosis in zebrafish. Aquatic toxicology, 176, pp.45-52.
Cherkaoui-Malki, M., Surapureddi, S., I El Hajj, H., Vamecq, J. and Andreoletti, P., 2012. Hepatic steatosis and peroxisomal fatty acid beta-oxidation. Current Drug Metabolism, 13(10), pp.1412-1421.
Christou, M., Fraser, T.W., Berg, V., Ropstad, E. and Kamstra, J.H., 2020. Calcium signaling as a possible mechanism behind increased locomotor response in zebrafish larvae exposed to a human relevant persistent organic pollutant mixture or PFOS. Environmental Research, 187, p.109702.
Costello, E., Rock, S., Stratakis, N., Eckel, S.P., Walker, D.I., Valvi, D., Cserbik, D., Jenkins, T., Xanthakos, S.A., Kohli, R. and Sisley, S., 2022. Exposure to per-and polyfluoroalkyl substances and markers of liver injury: a systematic review and meta-analysis. Environmental Health Perspectives, 130(4), p.046001.
Cui, L., Zhou, Q.F., Liao, C.Y., Fu, J.J. and Jiang, G.B., 2009. Studies on the toxicological effects of PFOA and PFOS on rats using histological observation and chemical analysis. Archives of environmental contamination and toxicology, 56, pp.338-349.
Cui, Y., Lv, S., Liu, J., Nie, S., Chen, J., Dong, Q., Huang, C. and Yang, D., 2017. Chronic perfluorooctanesulfonic acid exposure disrupts lipid metabolism in zebrafish. Human & experimental toxicology, 36(3), pp.207-217.
Das, K.P., Wood, C.R., Lin, M.T., Starkov, A.A., Lau, C., Wallace, K.B., Corton, J.C. and Abbott, B.D., 2017. Perfluoroalkyl acids-induced liver steatosis: Effects on genes controlling lipid homeostasis. Toxicology, 378, pp.37-52.
Davidsen, N., Ramhøj, L., Lykkebo, C.A., Kugathas, I., Poulsen, R., Rosenmai, A.K., Evrard, B., Darde, T.A., Axelstad, M., Bahl, M.I. and Hansen, M., 2022. PFOS-induced thyroid hormone system disrupted rats display organ-specific changes in their transcriptomes. Environmental Pollution, 305, p.119340.
DeWitt, J.C., Blossom, S.J. and Schaider, L.A., 2019. Exposure to per-fluoroalkyl and polyfluoroalkyl substances leads to immunotoxicity: epidemiological and toxicological evidence. Journal of exposure science & environmental epidemiology, 29(2), pp.148-156.
Dixon, E.D., Nardo, A.D., Claudel, T. and Trauner, M., 2021. The role of lipid sensing nuclear receptors (PPARs and LXR) and metabolic lipases in obesity, diabetes and NAFLD. Genes, 12(5), p.645.
Dong, G., Zhang, R., Huang, H., Lu, C., Xia, Y., Wang, X. and Du, G., 2021. Exploration of the developmental toxicity of TCS and PFOS to zebrafish embryos by whole-genome gene expression analyses. Environmental Science and Pollution Research, 28(40), pp.56032-56042.
Du, Y., Shi, X., Liu, C., Yu, K. and Zhou, B., 2009. Chronic effects of water-borne PFOS exposure on growth, survival and hepatotoxicity in zebrafish: a partial life-cycle test. Chemosphere, 74(5), pp.723-729.
Ducatman, A. and Fenton, S.E., 2022. Invited Perspective: PFAS and Liver Disease: Bringing All the Evidence Together. Environmental health perspectives, 130(4), p.041303.
Evans, N., Conley, J.M., Cardon, M., Hartig, P., Medlock-Kakaley, E. and Gray Jr, L.E., 2022. In vitro activity of a panel of per-and polyfluoroalkyl substances (PFAS), fatty acids, and pharmaceuticals in peroxisome proliferator-activated receptor (PPAR) alpha, PPAR gamma, and estrogen receptor assays. Toxicology and Applied Pharmacology, 449, p.116136.
Fragki, S., Dirven, H., Fletcher, T., Grasl-Kraupp, B., Bjerve Gützkow, K., Hoogenboom, R., Kersten, S., Lindeman, B., Louisse, J., Peijnenburg, A. and Piersma, A.H., 2021. Systemic PFOS and PFOA exposure and disturbed lipid homeostasis in humans: what do we know and what not?. Critical reviews in toxicology, 51(2), pp.141-164.
Garoche, C., Boulahtouf, A., Grimaldi, M., Chiavarina, B., Toporova, L., den Broeder, M.J., Legler, J., Bourguet, W. and Balaguer, P., 2021. Interspecies Differences in Activation of Peroxisome Proliferator-Activated Receptor γ by Pharmaceutical and Environmental Chemicals. Environmental Science & Technology, 55(24), pp.16489-16501.
Geng, D., Musse, A.A., Wigh, V., Carlsson, C., Engwall, M., Orešič, M., Scherbak, N. and Hyötyläinen, T., 2019. Effect of perfluorooctanesulfonic acid (PFOS) on the liver lipid metabolism of the developing chicken embryo. Ecotoxicology and environmental safety, 170, pp.691-698.
Glüge, J., Scheringer, M., Cousins, I.T., DeWitt, J.C., Goldenman, G., Herzke, D., Lohmann, R., Ng, C.A., Trier, X. and Wang, Z., 2020. An overview of the uses of per-and polyfluoroalkyl substances (PFAS). Environmental Science: Processes & Impacts, 22(12), pp.2345-2373.
Grygiel-Górniak, B., 2014. Peroxisome proliferator-activated receptors and their ligands: nutritional and clinical implications-a review. Nutrition journal, 13, pp.1-10.
Gust, K.A., Ji, Q., Luo, X., 2020. Example of Adverse Outcome Pathway Concept Enabling Genome-to-Phenome Discovery in Toxicology. Integr. Comp. Biol. 60, 375-384.
Gust KA, Wilbanks MS, Collier ZA, Burgoon LD, Perkins EJ (2019). Adverse Outcome Pathway on antagonist binding to PPARα leading to body-weight loss. OECD Series on Adverse Outcome Pathways, No. 10, OECD Publishing, Paris, https://doi.org/10.1787/29d4e08d-en.
Haimbaugh, A., Wu, C.C., Akemann, C., Meyer, D.N., Connell, M., Abdi, M., Khalaf, A., Johnson, D. and Baker, T.R., 2022. Multi-and transgenerational effects of developmental exposure to environmental levels of PFAS and PFAS mixture in zebrafish (Danio rerio). Toxics, 10(6), p.334.
Hashimoto, T., Cook, W.S., Qi, C., Yeldandi, A.V., Reddy, J.K. and Rao, M.S., 2000. Defect in peroxisome proliferator-activated receptor α-inducible fatty acid oxidation determines the severity of hepatic steatosis in response to fasting. Journal of Biological Chemistry, 275(37), pp.28918-28928.
Heintz, M.M., Klaren, W.D., East, A.W., Haws, L.C., McGreal, S.R., Campbell, R.R. and Thompson, C.M., 2024. Comparison of transcriptomic profiles between HFPO-DA and prototypical PPARα, PPARγ, and cytotoxic agents in mouse, rat, and pooled human hepatocytes. Toxicological Sciences, p.kfae044.
Ho, S.H., Soh, S.X.H., Wang, M.X., Ong, J., Seah, A., Wong, Y., Fang, Z., Sim, S. and Lim, J.T., 2022. Perfluoroalkyl substances and lipid concentrations in the blood: A systematic review of epidemiological studies. Science of The Total Environment, p.158036.
Huang, J., Liu, Y., Wang, Q., Yi, J., Lai, H., Sun, L., Mennigen, J.A. and Tu, W., 2022a. Concentration-dependent toxicokinetics of novel PFOS alternatives and their chronic combined toxicity in adult zebrafish. Science of The Total Environment, 839, p.156388.
Huang, J., Wang, Q., Liu, S., Lai, H. and Tu, W., 2022b. Comparative chronic toxicities of PFOS and its novel alternatives on the immune system associated with intestinal microbiota dysbiosis in adult zebrafish. Journal of Hazardous Materials, 425, p.127950.
Huck, I., Beggs, K. and Apte, U., 2018. Paradoxical Protective Effect of Perfluorooctanesulfonic Acid Against High-Fat Diet–Induced Hepatic Steatosis in Mice. International journal of toxicology, 37(5), pp.383-392.
Jacobsen, A.V., Nordén, M., Engwall, M. and Scherbak, N., 2018. Effects of perfluorooctane sulfonate on genes controlling hepatic fatty acid metabolism in livers of chicken embryos. Environmental Science and Pollution Research, 25, pp.23074-23081.
Jia, Y., Zhu, Y., Wang, R., Ye, Q., Xu, D., Zhang, W., Zhang, Y., Shan, G. and Zhu, L., 2023. Novel insights into the mediating roles of cluster of differentiation 36 in transmembrane transport and tissue partition of per-and polyfluoroalkyl substances in mice. Journal of Hazardous Materials, 442, p.130129.
Karavia, E.A., Papachristou, D.J., Liopeta, K., Triantaphyllidou, I.E., Dimitrakopoulos, O. and Kypreos, K.E., 2012. Apolipoprotein AI modulates processes associated with diet-induced nonalcoholic fatty liver disease in mice. Molecular Medicine, 18(6), pp.901-912.
Keiter, S., Baumann, L., Färber, H., Holbech, H., Skutlarek, D., Engwall, M. and Braunbeck, T., 2012. Long-term effects of a binary mixture of perfluorooctane sulfonate (PFOS) and bisphenol A (BPA) in zebrafish (Danio rerio). Aquatic toxicology, 118, pp.116-129.
Khazaee, M., Christie, E., Cheng, W., Michalsen, M., Field, J. and Ng, C., 2021. Perfluoroalkyl acid binding with peroxisome proliferator-activated receptors α, γ, and δ, and fatty acid binding proteins by equilibrium dialysis with a comparison of methods. Toxics, 9(3), p.45.
Kim, D.H., Kim, D.H., Heck, B.E., Shaffer, M., Yoo, K.H. and Hur, J., 2020. PPAR-δ agonist affects adipo-chondrogenic differentiation of human mesenchymal stem cells through the expression of PPAR-γ. Regenerative Therapy, 15, pp.103-111.
Kowalska, D., Sosnowska, A., Bulawska, N., Stępnik, M., Besselink, H., Behnisch, P. and Puzyn, T., 2023. How the Structure of Per-and Polyfluoroalkyl Substances (PFAS) Influences Their Binding Potency to the Peroxisome Proliferator-Activated and Thyroid Hormone Receptors—An In Silico Screening Study. Molecules, 28(2), p.479.
Lamas Bervejillo, M. and Ferreira, A.M., 2019. Understanding peroxisome proliferator-activated receptors: from the structure to the regulatory actions on metabolism. Bioactive Lipids in Health and Disease, pp.39-57.
Lee, J.W., Choi, K., Park, K., Seong, C., Do Yu, S. and Kim, P., 2020. Adverse effects of perfluoroalkyl acids on fish and other aquatic organisms: A review. Science of the Total Environment, 707, p.135334.
Lee, H., Sung, E.J., Seo, S., Min, E.K., Lee, J.Y., Shim, I., Kim, P., Kim, T.Y., Lee, S. and Kim, K.T., 2021. Integrated multi-omics analysis reveals the underlying molecular mechanism for developmental neurotoxicity of perfluorooctanesulfonic acid in zebrafish. Environment International, 157, p.106802.
Li, C.H., Ren, X.M., Ruan, T., Cao, L.Y., Xin, Y., Guo, L.H. and Jiang, G., 2018. Chlorinated polyfluorinated ether sulfonates exhibit higher activity toward peroxisome proliferator-activated receptors signaling pathways than perfluorooctanesulfonate. Environmental science & technology, 52(5), pp.3232-3239.
Li, L.Y., Lv, H.B., Jiang, Z.Y., Qiao, F., Chen, L.Q., Zhang, M.L. and Du, Z.Y., 2020. Peroxisomal proliferator‐activated receptor α‐b deficiency induces the reprogramming of nutrient metabolism in zebrafish. The Journal of Physiology, 598(20), pp.4537-4553.
Lin, H., Wu, H., Liu, F., Yang, H., Shen, L., Chen, J., Zhang, X., Zhong, Y., Zhang, H. and Liu, Z., 2022. Assessing the hepatotoxicity of PFOA, PFOS, and 6: 2 Cl-PFESA in black-spotted frogs (Rana nigromaculata) and elucidating potential association with gut microbiota. Environmental Pollution, 312, p.120029.
Liu, S., Yang, R., Yin, N., Wang, Y.L. and Faiola, F., 2019. Environmental and human relevant PFOS and PFOA doses alter human mesenchymal stem cell self-renewal, adipogenesis and osteogenesis. Ecotoxicology and environmental safety, 169, pp.564-572.
Louisse, J., Rijkers, D., Stoopen, G., Janssen, A., Staats, M., Hoogenboom, R., Kersten, S. and Peijnenburg, A., 2020. Perfluorooctanoic acid (PFOA), perfluorooctane sulfonic acid (PFOS), and perfluorononanoic acid (PFNA) increase triglyceride levels and decrease cholesterogenic gene expression in human HepaRG liver cells. Archives of toxicology, 94(9), pp.3137-3155.
Martínez, R., Navarro-Martín, L., Luccarelli, C., Codina, A.E., Raldúa, D., Barata, C., Tauler, R. and Piña, B., 2019. Unravelling the mechanisms of PFOS toxicity by combining morphological and transcriptomic analyses in zebrafish embryos. Science of the Total Environment, 674, pp.462-471.
Montagner, A., Polizzi, A., Fouché, E., Ducheix, S., Lippi, Y., Lasserre, F., Barquissau, V., Régnier, M., Lukowicz, C., Benhamed, F. and Iroz, A., 2016. Liver PPARα is crucial for whole-body fatty acid homeostasis and is protective against NAFLD. Gut, 65(7), pp.1202-1214.
Mylroie, J.E., Wilbanks, M.S., Kimble, A.N., To, K.T., Cox, C.S., McLeod, S.J., Gust, K.A., Moore, D.W., Perkins, E.J. and Garcia‐Reyero, N., 2021. Perfluorooctanesulfonic acid–induced toxicity on zebrafish embryos in the presence or absence of the chorion. Environmental toxicology and chemistry, 40(3), pp.780-791.
Mylroie, J.E., Gust, K.A., Kimble, A.N., Wilbanks, M.W., Steward, C., Chapman, K.A., Kennedy, A.L., Jensen, K., Erickson, R., Ankley G.T, Conder, J., Vinas, N.G., Moore, D.W., Histological and Transcriptomic Evidence of Disrupted Lipid Metabolism in a Three-Generation Exposure of the Zebrafish (Danio rerio) to Perfluorooctane Sulfonate (PFOS). IN PREP.
Olivares-Rubio, H.F. and Vega-López, A., 2016. Fatty acid metabolism in fish species as a biomarker for environmental monitoring. Environmental Pollution, 218, pp.297-312.
Patsouris, D., Reddy, J.K., Müller, M. and Kersten, S., 2006. Peroxisome proliferator-activated receptor α mediates the effects of high-fat diet on hepatic gene expression. Endocrinology, 147(3), pp.1508-1516.
Reddy, J.K., 2001. III. Peroxisomal β-oxidation, PPARα, and steatohepatitis. American Journal of Physiology-Gastrointestinal and Liver Physiology, 281(6), pp.G1333-G1339.
Roberts, L.D., Murray, A.J., Menassa, D., Ashmore, T., Nicholls, A.W. and Griffin, J.L., 2011. The contrasting roles of PPARδ and PPARγ in regulating the metabolic switch between oxidation and storage of fats in white adipose tissue. Genome biology, 12, pp.1-19.
Rodríguez-Jorquera, I.A., Colli-Dula, R.C., Kroll, K., Jayasinghe, B.S., Parachu Marco, M.V., Silva-Sanchez, C., Toor, G.S. and Denslow, N.D., 2018. Blood transcriptomics analysis of fish exposed to perfluoro alkyls substances: assessment of a non-lethal sampling technique for advancing aquatic toxicology research. Environmental science & technology, 53(3), pp.1441-1452.
Rosen, M.B., Schmid, J.R., Corton, J.C., Zehr, R.D., Das, K.P., Abbott, B.D. and Lau, C., 2010. Gene expression profiling in wild-type and PPARα-null mice exposed to perfluorooctane sulfonate reveals PPARα-independent effects. PPAR research, 2010.
Salter, D.M., Wei, W., Nahar, P.P., Marques, E. and Slitt, A.L., 2021. Perfluorooctanesulfonic acid (PFOS) thwarts the beneficial effects of calorie restriction and metformin. Toxicological Sciences, 182(1), pp.82-95.
Sant, K.E., Sinno, P.P., Jacobs, H.M. and Timme-Laragy, A.R., 2018. Nrf2a modulates the embryonic antioxidant response to perfluorooctanesulfonic acid (PFOS) in the zebrafish, Danio rerio. Aquatic toxicology, 198, pp.92-102.
Sant, K.E., Annunziato, K., Conlin, S., Teicher, G., Chen, P., Venezia, O., Downes, G.B., Park, Y. and Timme-Laragy, A.R., 2021. Developmental exposures to perfluorooctanesulfonic acid (PFOS) impact embryonic nutrition, pancreatic morphology, and adiposity in the zebrafish, Danio rerio. Environmental Pollution, 275, p.116644.
Shi, Y., Hon, M. and Evans, R.M., 2002. The peroxisome proliferator-activated receptor δ, an integrator of transcriptional repression and nuclear receptor signaling. Proceedings of the National Academy of Sciences, 99(5), pp.2613-2618.
Sun, X., Xie, Y., Zhang, X., Song, J. and Wu, Y., 2023. Estimation of Per-and Polyfluorinated Alkyl Substance Induction Equivalency Factors for Humpback Dolphins by Transactivation Potencies of Peroxisome Proliferator-Activated Receptors. Environmental Science & Technology, 57(9), pp.3713-3721.
Sunderland, E.M., Hu, X.C., Dassuncao, C., Tokranov, A.K., Wagner, C.C. and Allen, J.G., 2019. A review of the pathways of human exposure to poly-and perfluoroalkyl substances (PFASs) and present understanding of health effects. Journal of exposure science & environmental epidemiology, 29(2), pp.131-147.
Tahri-Joutey, M., Andreoletti, P., Surapureddi, S., Nasser, B., Cherkaoui-Malki, M. and Latruffe, N., 2021. Mechanisms mediating the regulation of peroxisomal fatty acid beta-oxidation by PPARα. International journal of molecular sciences, 22(16), p.8969.
Takacs, M.L. and Abbott, B.D., 2007. Activation of mouse and human peroxisome proliferator–activated receptors (α, β/δ, γ) by perfluorooctanoic acid and perfluorooctane sulfonate. Toxicological Sciences, 95(1), pp.108-117.
Tse, W.K.F., Li, J.W., Tse, A.C.K., Chan, T.F., Ho, J.C.H., Wu, R.S.S., Wong, C.K.C. and Lai, K.P., 2016. Fatty liver disease induced by perfluorooctane sulfonate: Novel insight from transcriptome analysis. Chemosphere, 159, pp.166-177.
Tu, W., Martinez, R., Navarro-Martin, L., Kostyniuk, D.J., Hum, C., Huang, J., Deng, M., Jin, Y., Chan, H.M. and Mennigen, J.A., 2019. Bioconcentration and metabolic effects of emerging PFOS alternatives in developing zebrafish. Environmental Science & Technology, 53(22), pp.13427-13439.
Vanden Heuvel, J.P., Thompson, J.T., Frame, S.R. and Gillies, P.J., 2006. Differential activation of nuclear receptors by perfluorinated fatty acid analogs and natural fatty acids: a comparison of human, mouse, and rat peroxisome proliferator-activated receptor-α,-β, and-γ, liver X receptor-β, and retinoid X receptor-α. Toxicological Sciences, 92(2), pp.476-489.
Varga, T., Czimmerer, Z. and Nagy, L., 2011. PPARs are a unique set of fatty acid regulated transcription factors controlling both lipid metabolism and inflammation. Biochimica et Biophysica Acta (BBA)-Molecular Basis of Disease, 1812(8), pp.1007-1022.
Venezia, O., Islam, S., Cho, C., Timme-Laragy, A.R. and Sant, K.E., 2021. Modulation of PPAR signaling disrupts pancreas development in the zebrafish, Danio rerio. Toxicology and applied pharmacology, 426, p.115653.
Wan, H.T., Zhao, Y.G., Wei, X., Hui, K.Y., Giesy, J.P. and Wong, C.K., 2012. PFOS-induced hepatic steatosis, the mechanistic actions on β-oxidation and lipid transport. Biochimica et Biophysica Acta (BBA)-General Subjects, 1820(7), pp.1092-1101.
Wang, Y.X., Lee, C.H., Tiep, S., Ruth, T.Y., Ham, J., Kang, H. and Evans, R.M., 2003. Peroxisome-proliferator-activated receptor δ activates fat metabolism to prevent obesity. Cell, 113(2), pp.159-170.
Wang, Y.X., 2010. PPARs: diverse regulators in energy metabolism and metabolic diseases. Cell research, 20(2), pp.124-137.
Wang, Y., Nakajima, T., Gonzalez, F.J. and Tanaka, N., 2020. PPARs as metabolic regulators in the liver: lessons from liver-specific PPAR-null mice. International journal of molecular sciences, 21(6), p.2061.
Wang, Q., Huang, J., Liu, S., Wang, C., Jin, Y., Lai, H. and Tu, W., 2022a. Aberrant hepatic lipid metabolism associated with gut microbiota dysbiosis triggers hepatotoxicity of novel PFOS alternatives in adult zebrafish. Environment International, 166, p.107351.
Wang, P., Liu, D., Yan, S., Cui, J., Liang, Y. and Ren, S., 2022b. Adverse effects of perfluorooctane sulfonate on the liver and relevant mechanisms. Toxics, 10(5), p.265.
Wolf, C.J., Takacs, M.L., Schmid, J.E., Lau, C. and Abbott, B.D., 2008. Activation of mouse and human peroxisome proliferator− activated receptor alpha by perfluoroalkyl acids of different functional groups and chain lengths. Toxicological Sciences, 106(1), pp.162-171.
Yang, Z., Fu, L., Cao, M., Li, F., Li, J., Chen, Z., Guo, A., Zhong, H., Li, W., Liang, Y. and Luo, Q., 2022. PFAS-induced lipidomic dysregulations and their associations with developmental toxicity in zebrafish embryos. Science of The Total Environment, p.160691.
Yi, S., Chen, P., Yang, L. and Zhu, L., 2019. Probing the hepatotoxicity mechanisms of novel chlorinated polyfluoroalkyl sulfonates to zebrafish larvae: Implication of structural specificity. Environment international, 133, p.105262.
Yu, S., Matsusue, K., Kashireddy, P., Cao, W.Q., Yeldandi, V., Yeldandi, A.V., Rao, M.S., Gonzalez, F.J. and Reddy, J.K., 2003. Adipocyte-specific gene expression and adipogenic steatosis in the mouse liver due to peroxisome proliferator-activated receptor γ1 (PPARγ1) overexpression. Journal of Biological Chemistry, 278(1), pp.498-505.
Zhang, L., Krishnan, P., Ehresman, D.J., Smith, P.B., Dutta, M., Bagley, B.D., Chang, S.C., Butenhoff, J.L., Patterson, A.D. and Peters, J.M., 2016. Editor’s highlight: Perfluorooctane sulfonate-choline ion pair formation: A potential mechanism modulating hepatic steatosis and oxidative stress in mice. Toxicological Sciences, 153(1), pp.186-197.
Zhao, Y., Castro, L.F.C., Monroig, Ó., Cao, X., Sun, Y. and Gao, J., 2022. A zebrafish pparγ gene deletion reveals a protein kinase network associated with defective lipid metabolism. Functional & Integrative Genomics, 22(4), pp.435-450.